Proteasome subunit PSMC3 variants cause neurosensory syndrome combining deafness and cataract due to proteotoxic stress
Proteasome subunit PSMC3 variants cause neurosensory syndrome combining deafness and cataract due to proteotoxic stress. Ariane Kröll‐Hermi, et al. EMBO Mol Med. 2020 Jul 7;12(7):e11861. PMC7338805, F7

Under normal conditions, TCF11/Nrf1 is a short‐lived ER membrane (endoplasmic reticulum)‐resident protein, which is rapidly subjected to proteasome‐mediated degradation following retro‐translocation to the cytosol by ER‐associated degradation machinery (ERAD). In case of proteasome dysfunction (i.e. proteotoxic stress), the half‐life of TCF11/Nrf1 is prolonged and become then a substrate for the NGLY1 and DDI2, thereby giving rise to a C‐terminal cleaved fragment that enters into the nucleus. After nuclear translocation, cleaved TCF11/Nrf1 associates with Maf and promotes the expression of proteasomes genes, so that protein homeostasis can be restored. In patients carrying the c.1127 + 337A>G homozygous PSMC3 variation, defective proteasomes promote a constitutive activation of TCF11/Nrf1, thereby resulting in increased assembly of newly synthetized non‐functional proteasomes, which in turn activate TCF11/Nrf1 again. Over‐activation of TCF11/Nrf1 results in pathway exhaustion thus rendering patient cells incapable of responding to further proteotoxic stress.

Automatic matches of the figure's words to Homo sapiens gene names (unchecked): PSMC3, NRF1, MAF
